POU4F3 (POU class 4 homeobox 3)
Homo sapiens, OmniPath curated transcription factor targets

Targets, with the resources that list them (1):
- LHX3 (LIM homeobox 3): CollecTRI, SIGNOR; PMID 17331196
